Organism: Rattus norvegicus
Source: CORUM 5.0

Subunits:
- Calm1
- Nos3

Complex: Nos3-Calmodulin complex